Amb a I protein, Ambrosia artemisiifolia
Homo sapiens, Comparative Toxicogenomics Database, MeSH C026967

Amb a I protein, Ambrosia artemisiifolia results in increased expression of mRNA:
- IFNG, IL2, IL4, IL5, IL6, TNF (PMID 10075860)

Interactions in context:
- Fluticasone inhibits the reaction [Amb a I protein, Ambrosia artemisiifolia results in increased expression of IFNG mRNA] (PMID 10075860)
- [Particulate Matter co-treated with Amb a I protein, Ambrosia artemisiifolia] results in decreased expression of IFNG mRNA (PMID 9036991)
- [Vehicle Emissions co-treated with Amb a I protein, Ambrosia artemisiifolia] results in decreased expression of IFNG mRNA (PMID 9036991)
- [Particulate Matter co-treated with Amb a I protein, Ambrosia artemisiifolia] results in increased expression of IL10 mRNA (PMID 9036991)
- [Vehicle Emissions co-treated with Amb a I protein, Ambrosia artemisiifolia] results in increased expression of IL10 mRNA (PMID 9036991)
- [Particulate Matter co-treated with Amb a I protein, Ambrosia artemisiifolia] results in increased expression of IL13 mRNA (PMID 9036991)
- [Vehicle Emissions co-treated with Amb a I protein, Ambrosia artemisiifolia] results in increased expression of IL13 mRNA (PMID 9036991)
- Fluticasone inhibits the reaction [Amb a I protein, Ambrosia artemisiifolia results in increased expression of IL2 mRNA] (PMID 10075860)
- Fluticasone inhibits the reaction [Amb a I protein, Ambrosia artemisiifolia results in increased expression of IL4 mRNA] (PMID 10075860)
- [Particulate Matter co-treated with Amb a I protein, Ambrosia artemisiifolia] results in increased expression of IL4 mRNA (PMID 9036991)
- [Vehicle Emissions co-treated with Amb a I protein, Ambrosia artemisiifolia] results in increased expression of IL4 mRNA (PMID 9036991)
- Fluticasone inhibits the reaction [Amb a I protein, Ambrosia artemisiifolia results in increased expression of IL5 mRNA] (PMID 10075860)
- [Particulate Matter co-treated with Amb a I protein, Ambrosia artemisiifolia] results in increased expression of IL5 mRNA (PMID 9036991)
- [Vehicle Emissions co-treated with Amb a I protein, Ambrosia artemisiifolia] results in increased expression of IL5 mRNA (PMID 9036991)
- Fluticasone inhibits the reaction [Amb a I protein, Ambrosia artemisiifolia results in increased expression of IL6 mRNA] (PMID 10075860)
- [Particulate Matter co-treated with Amb a I protein, Ambrosia artemisiifolia] results in increased expression of IL6 mRNA (PMID 9036991)
- [Vehicle Emissions co-treated with Amb a I protein, Ambrosia artemisiifolia] results in increased expression of IL6 mRNA (PMID 9036991)
- Fluticasone inhibits the reaction [Amb a I protein, Ambrosia artemisiifolia results in increased expression of TNF mRNA] (PMID 10075860)

Effects on cell and tissue processes:
- 3-Pyridinecarboxylic acid, 1,4-dihydro-2,6-dimethyl-5-nitro-4-(2-(trifluoromethyl)phenyl)-, Methyl ester promotes the reaction [Amb a I protein, Ambrosia artemisiifolia results in increased histamine secretion mediated by immunoglobulin], in Basophils (PMID 2434591)
- Amb a I protein, Ambrosia artemisiifolia results in increased histamine secretion mediated by immunoglobulin, in Basophils (PMID 2434591)
- Calcium inhibits the reaction [Nitrendipine inhibits the reaction [Amb a I protein, Ambrosia artemisiifolia results in increased histamine secretion mediated by immunoglobulin]], in Basophils (PMID 2434591)
- Nitrendipine inhibits the reaction [3-Pyridinecarboxylic acid, 1,4-dihydro-2,6-dimethyl-5-nitro-4-(2-(trifluoromethyl)phenyl)-, Methyl ester promotes the reaction [Amb a I protein, Ambrosia artemisiifolia results in increased histamine secretion mediated by immunoglobulin]], in Basophils (PMID 2434591)
- Nitrendipine inhibits the reaction [Amb a I protein, Ambrosia artemisiifolia results in increased histamine secretion mediated by immunoglobulin], in Basophils (PMID 2434591)
